Organism: Homo sapiens

Receptors in cell-cell communication lists:
1. CCR1 (C-C chemokine receptor type 1): listed by Baccin 2019 (via LIANA), CellCall (via LIANA), CellChatDB (via LIANA), CellChatDB v2, CellPhoneDB (via LIANA), CellPhoneDB v5, CellTalkDB, Cellinker (via LIANA), ConnectomeDB2025, Guide to Pharmacology (via LIANA), ICELLNET (via LIANA), ICELLNET v2, Kirouac 2010 (via LIANA), LIANA consensus, LRdb, NicheNet v1, NicheNet v2, OmniPath ligrecextra, Pavlicev 2017, Qiao 2014, Ramilowski 2015, connectomeDB2020, iTALK; CCL signalling; secreted signaling; KEGG: hsa04060; Signaling by Chemokines; ligand-receptor; Chemokine: CC; secreted ligand; literature supported; stimulation; cytokine; PMID 24218476, 22633458, 10699158, 9115216, 12381680, 11994538, 8530354, 7545673, 14991608, 9336350
2. CCR2 (C-C chemokine receptor type 2): listed by Baccin 2019 (via LIANA), CellCall (via LIANA), CellChatDB (via LIANA), CellChatDB v2, CellPhoneDB (via LIANA), CellPhoneDB v5, CellTalkDB, Cellinker (via LIANA), ConnectomeDB2025, Guide to Pharmacology (via LIANA), ICELLNET (via LIANA), ICELLNET v2, LIANA consensus, LRdb, NicheNet v1, NicheNet v2, OmniPath ligrecextra, Pavlicev 2017, Qiao 2014, Ramilowski 2015, connectomeDB2020, iTALK; CCL signalling; secreted signaling; KEGG: hsa04060; Signaling by Chemokines; ligand-receptor; Chemokine: CC; secreted ligand; literature supported; stimulation; cytokine; PMID 24218476, 22633458, 10699158, 8530354, 9276730, 9346309, 12554737, 9115216, 9312096, 9195948, 15207250, 11264152, 12149192, 7759884, 9336350
3. CCR3 (C-C chemokine receptor type 3): listed by Baccin 2019 (via LIANA), CellCall (via LIANA), CellChatDB (via LIANA), CellChatDB v2, CellPhoneDB (via LIANA), CellPhoneDB v5, CellTalkDB, Cellinker (via LIANA), ConnectomeDB2025, Guide to Pharmacology (via LIANA), ICELLNET (via LIANA), ICELLNET v2, LIANA consensus, LRdb, NicheNet v1, NicheNet v2, OmniPath ligrecextra, Pavlicev 2017, Qiao 2014, Ramilowski 2015, connectomeDB2020, iTALK; CCL signalling; secreted signaling; KEGG: hsa04060; Signaling by Chemokines; ligand-receptor; Chemokine: CC; secreted ligand; literature supported; stimulation; cytokine; PMID 24218476, 22633458, 10699158, 8642344, 8609214, 10733106, 9276730, 10488147, 16339911, 12149192, 10854442, 12761559, 9005985, 8676064, 9712872
4. CCR5 (C-C chemokine receptor type 5): listed by Baccin 2019 (via LIANA), CellCall (via LIANA), CellPhoneDB (via LIANA), CellPhoneDB v5, CellTalkDB, Cellinker (via LIANA), ConnectomeDB2025, Guide to Pharmacology (via LIANA), ICELLNET (via LIANA), ICELLNET v2, LIANA consensus, LRdb, NicheNet v1, NicheNet v2, OmniPath ligrecextra, Pavlicev 2017, Qiao 2014, Ramilowski 2015, connectomeDB2020, iTALK; Signaling by Chemokines; ligand-receptor; Chemokine: CC; secreted ligand; literature supported; inhibition; cytokine; PMID 24218476, 10477718, 22633458, 10699158, 16298345, 12964882, 10477710, 11264152, 9790730, 9468473
5. ACKR2 (Atypical chemokine receptor 2): listed by CellChatDB (via LIANA), CellChatDB v2, CellPhoneDB (via LIANA), CellPhoneDB v5, CellTalkDB, Cellinker (via LIANA), ConnectomeDB2025, EMBRACE (via LIANA), ICELLNET (via LIANA), ICELLNET v2, LIANA consensus, LRdb, NicheNet v1, NicheNet v2, OmniPath ligrecextra, Pavlicev 2017, Ramilowski 2015, connectomeDB2020, iTALK; CCL signalling; secreted signaling; Signaling by Chemokines; ligand-receptor; Chemokine: CC; secreted ligand; literature supported; cytokine; PMID 26740381, 24218476, 22633458, 10699158, 9364936, 9405404
6. CCR10 (C-C chemokine receptor type 10): listed by Baccin 2019 (via LIANA), CellCall (via LIANA), CellPhoneDB (via LIANA), CellTalkDB, Cellinker (via LIANA), ConnectomeDB2025, EMBRACE (via LIANA), LIANA consensus, LRdb, NicheNet v1, NicheNet v2, OmniPath ligrecextra, Qiao 2014, Ramilowski 2015, connectomeDB2020, iTALK; secreted ligand; literature supported; predicted; stimulation; cytokine; PMID 9364936, 10706668
7. ACKR1 (Atypical chemokine receptor 1): listed by Baccin 2019 (via LIANA), CellChatDB (via LIANA), CellChatDB v2, CellPhoneDB (via LIANA), CellTalkDB, Cellinker (via LIANA), ConnectomeDB2025, LIANA consensus, LRdb, NicheNet v1, NicheNet v2, OmniPath ligrecextra, Pavlicev 2017, Qiao 2014, connectomeDB2020; CCL signalling; secreted signaling; secreted ligand; predicted; PMID 26740381, 10699158, 13679391, 15358176
8. CXCR3 (C-X-C chemokine receptor type 3): listed by Baccin 2019 (via LIANA), CellCall (via LIANA), CellTalkDB, Cellinker (via LIANA), EMBRACE (via LIANA), Guide to Pharmacology (via LIANA), LIANA consensus, LRdb, NicheNet v1, NicheNet v2, OmniPath ligrecextra, Qiao 2014, Ramilowski 2015, connectomeDB2020, iTALK; secreted ligand; literature supported; inhibition; cytokine; PMID 9660793
9. ACKR4 (Atypical chemokine receptor 4): listed by CellTalkDB, Cellinker (via LIANA), ConnectomeDB2025, EMBRACE (via LIANA), LIANA consensus, LRdb, NicheNet v1, NicheNet v2, OmniPath ligrecextra, Ramilowski 2015, connectomeDB2020, iTALK; secreted ligand; literature supported; predicted; cytokine; PMID 10734104, 9405404, 9364936
10. CCBP2: listed by Pavlicev 2017, Qiao 2014
11. DARC: listed by Ramilowski 2015, iTALK; literature supported; cytokine
12. CCRL1: listed by Qiao 2014
13. NA: listed by iTALK; cytokine

Ligand: CCL7
Protein name: C-C motif chemokine 7